MNXR108662: ethyl-(S)-3-hydroxyhexanoate:NADP+ 3-oxidoreductase

Reaction: H(+) (MNXM1) + ethyl 3-oxohexanoate (MNXM2373) + NADPH (MNXM738702) = ethyl (S)-3-hydroxyhexanoate (MNXM4584) + NADP(+) (MNXM5)
Mass and charge balanced.
Compounds:
- H(+) (MNXM1; mnx:PROTON), H, charge 1, SMILES [H+]
- ethyl 3-oxohexanoate (MNXM2373; chebi:18119), C8H14O3, charge 0, SMILES CCCC(=O)CC(=O)OCC
- NADPH (MNXM738702; chebi:57783), C21H26N7O17P3, charge -4, SMILES NC(=O)C1=CN([C@@H]2O[C@H](COP(=O)([O-])OP(=O)([O-])OC[C@H]3O[C@@H](N4C=NC5=C4N=CN=C5N)[C@H](OP(=O)([O-])[O-])[C@@H]3O)[C@@H](O)[C@H]2O)C=CC1
- ethyl (S)-3-hydroxyhexanoate (MNXM4584; chebi:16036), C8H16O3, charge 0, SMILES CCC[C@H](O)CC(=O)OCC
- NADP(+) (MNXM5; chebi:58349), C21H25N7O17P3, charge -3, SMILES NC(=O)C1=CC=C[N+]([C@@H]2O[C@H](COP(=O)([O-])OP(=O)([O-])OC[C@H]3O[C@@H](N4C=NC5=C4N=CN=C5N)[C@H](OP(=O)([O-])[O-])[C@@H]3O)[C@@H](O)[C@H]2O)=C1
EC numbers: 1.1.1.280 ((S)-3-hydroxyacid-ester dehydrogenase)

The same reaction in each source database:
- KEGG R04106 (ethyl-(S)-3-hydroxyhexanoate:NADP+ 3-oxidoreductase): Ethyl (S)-3-hydroxyhexanoate + NADP+ <=> Ethyl 3-oxohexanoate + NADPH + H+
- MetaCyc 1.2.1.56-RXN: NADP+ + ethyl (S)-3-hydroxyhexanoate = H+ + NADPH + ethyl-3-oxohexanoate
- Rhea 18269: ethyl (S)-3-hydroxyhexanoate + NADP(+) = ethyl 3-oxohexanoate + NADPH + H(+)
- ModelSEED rxn02873 (ethyl-(S)-3-hydroxyhexanoate:NADP+ 3-oxidoreductase; (S)-3-hydroxyacid-ester dehydrogenase; 3-oxo ester (S)-reductase; R04106): NADP + Ethyl (S)-3-hydroxyhexanoate = NADPH + H+ + Ethyl butyrylacetate
